Regulated operon: lonB
Species: Bacillus subtilis 168
Database: DBTBS 4.1

Genes
Genes Synonyms Direction Genome position Function COG ID
lonB ysxF - 2882971..2884629 COG1067O

Operon evidence: Northern blotting (1.7 kb transcript)
Reference: Serrano M, et al. (2001), Riethdorf S, et al. (1994)

Promoters

Binding factor Regulation Location Absolute position Binding seq.(cis-element) Experimental evidence
SigF Promoter -41:+8 2884669..2884717 AAAAACGTTTATTCCCGTCTTCTATGGGAGATACTAGCAATCAGAGGAA Serrano M, et al. (2001): NB PE

Terminator

Terminator sequence Absolute position Position from stop codon Free energy [kcal/mol] Downstream of
TTAAACCCTATTTTGATAATAGGGTTTTTTTCATGAAGG
     >>>>>>>     <<<<<<<
2882951..2882969
2..20
-8.9
lonB
